Compound: Pycnamine
KEGG compound C09615

[Properties]
  Formula: C37H40N2O6
  Exact mass: 608.2886
  Mol weight: 608.72

[Classification]
  Phytochemical compounds > Alkaloids > Alkaloids derived from tyrosine > Isoquinoline alkaloids

[Cross-references]
  CAS: 569-16-4
  PubChem: 11806
  ChEBI: 8651
  KNApSAcK: C00001909
  J-GLOBAL: J563.882H
